Pathway figure: Immunological nature of cancer-germline antigens
Paper: Cancer Vaccines: Antigen Selection Strategy. Yue Zhao, et al. Vaccines (Basel). 2021 Feb;9(2):85. PMC7911511, F3
Automatic matches of the figure's words to Homo sapiens gene names (unchecked): TRA, TRB, TRD, TRG

Caption: The immunological nature of cancer-germline antigens. The expression of cancer-germline antigens (CGAs) is normally limited to reproductive tissues. The presence of the blood-testis barrier makes testis an immune-privileged zone, which means CGAs expressed in germ cells do not interact with the immune system. Furthermore, due to the lack of HLA class I molecules on the surface of germ cells, CGAs cannot be presented on their cell surface, making germ cells unrecognizable for CGA-specific immune cells. These features make CGAs foreign when exposed to the immune system and endow them with a strong capability to induce a robust immune response. Aberrant expression of CGAs can be detected in various cancers. These antigens, being expressed in malignant cells, will be processed and presented on the surface of malignant cells, including the HLA class I pathway. Once recognized by immune cells, CGAs will be targeted by the immune system, leading to the destruction of CGA-expressing malignant cells.
